L-rhamnose metabolism in Burkholderia orbicola (strain AU 1054)

Class: Carbohydrate metabolism

Member: L-rhamnose mutarotase, gene rhaM (Bcen_6401), UniProt Q1BGJ2, EC 5.1.3.32
  alpha-L-rhamnose = beta-L-rhamnose [RHEA:25584]
  Location: Cytoplasm
  Evidence for the pathway: by sequence model
